Automatic matches of the figure's words to Homo sapiens gene names (unchecked): CD163, CD80, TLR3
Automatic matches of the figure's words to Mus musculus gene names (unchecked): Cd163, Cd80, Tlr3

Caption: Schematic illustration of the in vitro effects of the poly(I:C) ENCPs developed in this study. (A) Upon interaction with macrophages, poly(I:C) nanocomplexes are taken up. (B) This process allows poly(I:C) to reach its target receptor TLR3, found in the endosomes. It is expected that this interaction activates the TLR3 and the TRIF pathway, stimulating the upregulation of type I IFN genes. (C) The expression of M2 (CD206 and CD163) surface markers was slightly decreased, while M1 (CD80 and MHC II) markers are not substantially modified. Nevertheless, (D) CXCL10 and CCL5 chemokines, involved in the attraction of CD8 T cells to the tumor microenvironment, are secreted. (E) The direct cytotoxicity of macrophages toward cancer cells is also enhanced. Images were reproduced from Servier Medical Art under a Creative Commons Attribution 3.0 Unported License https://creativecommons.org/licenses/by/3.0.
Paper: Arginine-Based Poly(I:C)-Loaded Nanocomplexes for the Polarization of Macrophages Toward M1-Antitumoral Effectors. Tamara G. Dacoba, et al. Front Immunol. 2020;11:1412. PMC7358452, F8
Pathway figure: The in vitro effects of the poly(I:C) ENCPs developed in this study
